Target: JAG2
Organism: Homo sapiens
Identifier: Q9Y219
Protein name: Protein jagged-2

Regulation collected from pathway and interaction resources:
1. NOTCH1 (Neurogenic locus notch homolog protein 1) inhibits JAG2 [CellCall, Cui2007, HPRD, NetPath, Ramilowski2015, SPIKE; PMID 11006133, 15358736, 16713569]
2. MIB2 (E3 ubiquitin-protein ligase MIB2) activates JAG2 [KEGG-MEDICUS, SIGNOR, SignaLink3; PMID 15920166, 23331499]
3. NOTCH2 (Neurogenic locus notch homolog protein 2) acts on JAG2 [CellCall, Cui2007, HPRD, NetPath, Ramilowski2015, SPIKE; PMID 10958687, 16713569]
4. NOTCH3 (Neurogenic locus notch homolog protein 3) acts on JAG2 [CancerCellMap, CellCall, Cui2007, HPRD, NetPath, Ramilowski2015, SPIKE; PMID 11006133, 16713569]
5. MYC (Myc proto-oncogene protein) activates JAG2 [SPIKE; PMID 20133585]
6. Signalling regulators without a cited paper, each activates JAG2: KAT5 [Cui2007, Wang]; MIB1, NEURL1, NEURL1B [KEGG-MEDICUS]; TP73 [Wang]
7. ASCL1 (Achaete-scute homolog 1) induces transcription of JAG2 [Pavlidis2021; PMID 19191219]
8. NEUROG2 (Neurogenin-2) induces transcription of JAG2 [Pavlidis2021; PMID 19191219]
9. TP53 (Cellular tumor antigen p53) induces transcription of JAG2 [HTRI, HTRIdb, DoRothEA confidence D; PMID 16980608]
10. TP63 (Tumor protein 63) induces transcription of JAG2 [ExTRI, NTNU.Curated, ReMap, DoRothEA confidence D; PMID 11641404]
11. TP73 (Tumor protein p73) induces transcription of JAG2 [ExTRI, NTNU.Curated; PMID 11641404]
12. hsa-miR-410-3p targets the mRNA of JAG2 [miRTarBase; PMID 25998143]
13. Binding partners, no direction known: ATN1 [HPRD, SPIKE; PMID 16713569]; DLL1 [SPIKE; PMID 16141228]; GFI1B [HPRD, Lit-BM-17, SPIKE; PMID 16713569]; PPP2CA [Cui2007, Wang]

Intercellular roles and location: adhesion, cell adhesion, cell surface, cell surface ligand, extracellular, intracellular, ligand, plasma membrane, plasma membrane transmembrane, transmembrane
SIGNOR pathways: NOTCH Signaling
NetPath pathways: Notch
SignaLink pathways: Notch